Organisms with evidence: Actinomycetota, Cytophaga hutchinsonii, Gemmata sp. Wa1-1, Homo sapiens, Oryza sativa, Polaribacter filamentus, Saccharomyces cerevisiae, Streptomyces antibioticus, Xanthomonas arboricola, Xanthomonas axonopodis
Source: PlantCyc 17.0

Reaction steps:
1. 2-amino-3-carboxymuconate-6-semialdehyde => quinolinate + H2O (spontaneous)
2. 5-phospho-α-D-ribose 1-pyrophosphate + quinolinate + 2 H+ => β-nicotinate D-ribonucleotide + pyrophosphate + CO2 (EC 2.4.2.19)
   enzyme: quinolinate phosphoribosyltransferase (decarboxylating) [Chlamydomonas reinhardtii], encoded by Cre02.g141200
   enzyme: quinolinate phosphoribosyltransferase [Arabidopsis thaliana], encoded by AT2G01350; evidence: PMID 16698895, 14977569. Note: The cDNA encoding quinolinate phosphoribosyltransferase (QPT) has been isolated in Arabidopsis thaliana using a genomic approach. The enzyme catalyzes the formation of nicotinate mononucleotide (NaMN) from iminoaspartate. Disruption of QPT causes embryo-lethal phenotypes of Arabidopsis thaliana. The transformation of heterozygous plants with a constitutively expressed wild-type QPT vector complemented the embryo-lethal phenotype of the homozygous allele.
   enzyme: quinolinate phosphoribosyltransferase (decarboxylating) [Nicotiana rustica], encoded by pRQPT1; evidence: PMID 11198422. Note: The cDNA encoding quinolinate phosphoribosyltransferase (QPRtase) has been isolated from seeds of Nicotiana rustica and its molecular function confirmed by functional complementation of QPRTase-deficient (nadC-) E. coli mutants. The enzyme catalyzes the transfer of phosphoribosylpyrophosphate (PRPP) to quinolinate forming the nicotinate mononucleotide under release of CO2 and pyrophosphate. The protein is almost identical to the QPRTase isolated from Nicotianum tabacum differing from each other at only seven amino acid residues.
   enzyme: quinolinate phosphoribosyltransferase (decarboxylating) [Nicotiana tabacum], encoded by pTQPT1; evidence: PMID 11198422. Note: The cDNA encoding quinolinate phosphoribosyltransferase (QPRtase) has been isolated from seeds of Nicotiana tabacum and its molecular function confirmed by functional complementation of QPRTase-deficient (nadC-) E. coli mutants. The enzyme catalyzes the transfer of phosphoribosylpyrophosphate (PRPP) to quinolinate forming the nicotinate mononucleotide under release of CO2 and pyrophosphate. QPRtase is mostly expressed in roots of Nicotiana tabacum and appears to be up-regulated upon wounding.
   enzyme: quinolinate phosphoribosyltransferase (decarboxylating) [Ricinus communis], gene not recorded; activated by Mg2+; inhibited by picolinate; evidence: PMID 4422841. Note: Quinolinate phosphoribosyltransferase (QPRtase) has been purified from cotyledons of etiolated castor bean (Ricinus communis) seedlings. The enzyme catalyzes the transfer of phosphoribosylpyrophosphate (PRPP) to quinolinate forming the nicotinate mononucleotide under release of CO2 and pyrophosphate. Inhibition experiments with substrate analogues underlined the importance of the 2- and 3-carboxyl group on the pyridine ring for substrate binding. Kinetic studies pointed to the existence of a ternary complex formed by the enzyme and the two substrates PRPP and quinolate.
3. β-nicotinate D-ribonucleotide + ATP + H+ => nicotinate adenine dinucleotide + pyrophosphate (EC 2.7.7.18)
   enzyme: nicotinate mononucleotide adenylyltransferase [Chlamydomonas reinhardtii], encoded by Cre14.g626950
   enzyme: nicotinate mononucleotide adenylyltransferase [Nicotiana tabacum], gene not recorded. Note: The enzyme activity of nicotinate mononucleotide adenylyltransferase (NaMN-AT) has been detected in roots and induced callus cultures of Nicotiana tabacum. NaMN-AT activity was slightly, but gradually enhanced after conditions for increased nicotinate production were applied. The enzyme activity was found throughout the plant being at its highest in roots.
   enzyme: nicotinate-nucleotide adenylyltransferase [Arabidopsis thaliana], encoded by AT5G55810
4. ATP + nicotinate adenine dinucleotide + L-glutamine + H2O => H+ + L-glutamate + AMP + pyrophosphate + NAD+ (EC 6.3.5.1)
   enzyme: NAD synthetase (glutamine dependent) [Nicotiana tabacum], gene not recorded. Note: The enzyme activity of NAD synthetase (NAD-S) has been detected in roots and induced callus cultures of Nicotiana tabacum. NAD-S activity was not affected after conditions for increased nicotinate production were applied. The enzyme activity was found throughout the plant.
   enzyme: NAD+ synthase (glutamine-hydrolysing) [Chlamydomonas reinhardtii], encoded by Cre10.g435250

Genes (7): Cre02.g141200, AT2G01350, pRQPT1, pTQPT1, Cre14.g626950, AT5G55810, Cre10.g435250

Pathway name: NAD biosynthesis from 2-amino-3-carboxymuconate semialdehyde

Identifier: PWY-5653
Pathway class: NAD Biosynthesis
Part of: NAD de novo biosynthesis II (from tryptophan)
Expected taxonomic range: Eukaryota; Bacteria
References: PMID 12062417

Summary:
This is the later portion of the pathway used in eukaryotes for de novo biosynthesis of NAD, which starts with the amino acid L-tryptophan. For the full pathway and more information, please see NAD biosynthesis II (from tryptophan).
